Schematic model of carbon demands during internode development based on transcriptomic analysis
A developing Setaria viridis internode: an experimental system for the study of biomass generation in a C4 model species. Antony P. Martin, et al. Biotechnol Biofuels. 2016;9:45. PMC4766645, F6

Schematic model of carbon demands during internode development based on transcriptomic analysis. A schematic pathway of carbon import into the developing S. viridis fifth internode, showing the three major demands on carbon supply. A Mapman pathway file (Additional file and Additional file ) was created to generate this visualisation of gene expression with regard to each carbon demand (also using the updated S. viridis mapping file, Additional file , and the experiment file, Additional file ). Genes were assigned into categories (as labelled on the diagram) and their expression values were displayed as squared log2 fold change from the squared average of the four internode zones for each gene. Up-regulated genes are shown in blue, whilst down-regulated genes are in red. The.mp4 animation (Additional file ) changes from meristematic zone (a), to cell expansion zone (b), to transition zone (c), to mature zone (d) indicating the internode region with a transparent grey box on the left and highlighting the greatest demand for carbon in each region. MLG mixed linkage glucans, RS raffinose synthase, PDLP plasmodesmata localised proteins, SWEET sugars will eventually be exported transporters, CWI cell wall invertase, HT hexose transporters, PLT polyol transporters, SUT sucrose transporters, CI cytosolic invertases, HK hexokinase, FK fructokinase, FPBase fructose-1,6-bisphosphatase, F6P fructose-6-phosphate, PFK phosphofructokinase, AGPase glucose-1-phosphate adenylyltransferase, UGD UDP-glucose 6-dehydrogenase, UGPase UDP-glucose phosphorylase, G6PI glucose-6-phosphate isomerase, PGM phosphoglucomutase, SPP sucrose phosphate phosphatase, SPS sucrose phosphate synthase, Susy sucrose synthase, TMT tonoplast membrane transporter, CWPS cell wall precursor synthesis, CWP cell wall protein, PAL phenylalanine ammonia-lyase, C4H cinnamate-4-hydroxylase, 4CL 4-hydroxycinnamate CoA ligase, HCT hydroxycinnamoyl transferase, C3H coumarate 3-hydroxylase, CCR cinnamoyl-CoA reductase, CCoAOMT caffeoyl CoA 3-O-methyltransferase, COMT caffeic acid O-methyltransferase, F5H ferulate 5-hydroxylase, CAD cinnamyl alcohol dehydrogenase, CSLA-H cellulose synthase-like A-H, CesA cellulose synthase complex, GT glycosyltransferase, PME pectin methylesterase, PS pectin synthesis, SE sieve element, CC companion cell. Blue and purple dots are representative of sugar flow
